Curated chemical-gene interactions, Comparative Toxicogenomics Database
Organism: Mus musculus

The compound affects the localization of protein:
- Ahr (PMID 26558468)

The compound results in increased expression of mRNA:
- Cyp1a1 (PMID 26558468)

Interactions in context:
- the compound inhibits the reaction [Thioacetamide results in increased expression of ACTA2 mRNA] (PMID 31935363)
- the compound inhibits the reaction [Thioacetamide results in increased expression of ACTA2 protein] (PMID 31935363)
- the compound promotes the reaction [AHR protein binds to CYP1A1 enhancer] (PMID 26558468)
- AHR protein affects the reaction [the compound results in increased expression of CYP1A1 mRNA] (PMID 26558468)
- the compound inhibits the reaction [Thioacetamide results in increased expression of COL1A1 mRNA] (PMID 31935363)
- 2-methyl-2H-pyrazole-3-carboxylic acid (2-methyl-4-o-tolylazophenyl)amide inhibits the reaction [the compound results in increased expression of CYP1A1 mRNA] (PMID 26558468)
- the compound promotes the reaction [POLR2A protein binds to CYP1A1 protein] (PMID 26558468)
- the compound inhibits the reaction [Thioacetamide results in increased expression of TIMP1 mRNA] (PMID 31935363)
- the compound inhibits the reaction [Thioacetamide results in increased expression of TIMP1 protein] (PMID 31935363)

Effects on cell and tissue processes:
- the compound inhibits the reaction [Thioacetamide results in increased lipid oxidation], in Liver (PMID 31935363)
- the compound inhibits the reaction [[Thioacetamide results in increased lipid oxidation] which results in increased abundance of Malondialdehyde], in Liver (PMID 31935363)
- the compound results in increased positive regulation of cell death, in 3T3 Cells (PMID 22466069)
- [[Copper co-treated with Oxygen] results in increased chemical synthesis of the compound] which results in increased positive regulation of cell death, in 3T3 Cells (PMID 22466069)
- the compound inhibits the reaction [Thioacetamide results in increased positive regulation of collagen biosynthetic process], in Liver (PMID 31935363)

Compound: 2-tert-butyl-4-quinone (MeSH C051290)
